MNXR186550: reaction in the MetaNetX namespace

Reaction: a long-chain fatty acid (MNXM726854) + ACP (MNXM740696) = Long-Chain-Acyl-ACPs (MNXM730373) + H2O (WATER)
Not balanced or not checked.
Compounds:
- a long-chain fatty acid (MNXM726854; metacycM:Long-Chain-Fatty-Acids), C13H24O2*, charge -1, SMILES [*]CCCCCCCCCCCCC(=O)[O-]
- ACP (MNXM740696; seedM:cpd11493)
- Long-Chain-Acyl-ACPs (MNXM730373; seedM:cpd27419), C27H49N3O9PS*3, charge 0, SMILES [*]CCCCCCCCCCCCC(=O)SCCNC(=O)CCNC(=O)[C@H](O)C(C)(C)COP(=O)([O-])OC[C@H]([NH2+][*])C([*])=O
- H2O (WATER; mnx:WATER), H2O, charge 0, SMILES [H]O[H]

The same reaction in each source database:
- ModelSEED rxn45865: H2O + Long-Chain-Acyl-ACPs = H+ + ACP + Long-Chain-Fatty-Acids
